ACTG1: pathway-derived functional interactions
Reactome functional interaction network. Organism: Homo sapiens.

ACTG1 is acted on by [catalysis, same complex, shared input] ARPC4, ARPC5, CTNNB1, PTK2, PTK2B, RAC1.
ACTG1 is acted on by [catalysis] ADAM17, MMP1, MMP13, MMP14, MMP15, MMP16, MMP19, MMP2, MMP20, MMP21, MMP23B, MMP24, MMP25, MMP27, MMP7, MMP8, MMP9, RHOG, RHOJ, RHOQ.
ACTG1 is acted on by [expression control] SRF.
ACTG1 is functionally linked, without direction, to [same complex, shared input] ABI1, ACTN1, ACTN2, ACTN4, ACTR2, ACTR3, AP2A1, AP2A2, ARPC1A, ARPC1B, ARPC2, ARPC3, BAIAP2, BRK1, CDC42, CDH1, CDH10, CDH11, CDH12, CDH13, CDH15, CDH16, CDH17, CDH18, CDH19, CDH20, CDH22, CDH23, CDH24, CDH3, CDH4, CDH5, CDH6, CDH7, CDH8, CDH9, CDHR1, CDHR2, CELSR1, CELSR2, CELSR3, COL10A1, COL11A1, COL11A2, COL12A1, COL13A1, COL14A1, COL15A1, COL16A1, COL17A1, COL1A1, COL1A2, COL20A1, COL27A1, COL2A1, COL3A1, COL4A1, COL4A2, COL4A3, COL4A4, COL4A5, COL4A6, COL5A1, COL5A2, COL5A3, COL6A1, COL6A2, COL6A3, COL8A1, COL8A2, COL9A1, COL9A2, COL9A3, CYFIP1, CYFIP2, DCHS1, DIAPH1, DMBT1, EVL, FAT1, FAT2, FLNA, FLNB, FMNL1, FMNL2, FMNL3, FN1, GRB2, HIP1, HTT, ITGA1, ITGA10, ITGA11, ITGA2, ITGA2B, ITGA3, ITGA4, ITGA5, ITGA6, ITGA7, ITGA8, ITGA9, ITGAD, ITGAE, ITGAL, ITGAM, ITGAV, ITGAX, ITGB1, ITGB2, ITGB4, ITGB5, ITGB6, ITGB7, ITGB8, ITGBL1, ITSN1, LAMA1, LAMA2, LAMA3, LAMA4, LAMA5, LAMB1, LAMB2, LAMB3, LAMB4, LAMC1, LAMC2, LAMC3, MRTFA, MYH1, MYH10, MYH11, MYH13, MYH14, MYH2, MYH3, MYH4, MYH6, MYH7, MYH7B, MYH8, MYH9, NCK1, NCKAP1, NCKAP1L, NCKIPSD, NTN4, PCDH1, PCDH10.
ACTG1 is functionally linked, without direction, to [same complex, shared input] PCDH11X, PCDH11Y, PCDH12, PCDH15, PCDH20, PCDH7, PCDH8, PCDH9, PCDHA1, PCDHA10, PCDHA11, PCDHA12, PCDHA13, PCDHA2, PCDHA3, PCDHA4, PCDHA5, PCDHA6, PCDHA7, PCDHA8, PCDHA9, PCDHAC1, PCDHAC2, PCDHB1, PCDHB10, PCDHB11, PCDHB12, PCDHB13, PCDHB14, PCDHB15, PCDHB16, PCDHB2, PCDHB3, PCDHB4, PCDHB5, PCDHB6, PCDHB7, PCDHB8, PCDHGA1, PCDHGA10, PCDHGA11, PCDHGA12, PCDHGA2, PCDHGA3, PCDHGA5, PCDHGA6, PCDHGA7, PCDHGA8, PCDHGB1, PCDHGB2, PCDHGB4, PCDHGB6, PCDHGB7, PCDHGC3, PCDHGC4, PCDHGC5, RHOA, RHOC, SRGAP2, VCL, WAS, WASF2, WASL, WIPF1, WIPF2, WIPF3.
ACTG1 is functionally linked, without direction, to [same complex] ARPC5L, CTNNA1, CTNNA2, JUP.
ACTG1 is functionally linked, without direction, to [shared input] ACTB, ACTBL2, LIMS1, PARVA, PARVB.